isopiperitenol dehydrogenase
Rhea reaction RHEA:20860

Enzyme classification: EC 1.1.1.223, isopiperitenol dehydrogenase
Equation: (1S,6R)-isopiperitenol + NAD(+) = (6R)-isopiperitenone + NADH + H(+)
Left side:
- (1S,6R)-isopiperitenol [(−)-trans-isopiperitenol]: CHEBI:15406; formula C10H16O, charge 0; SMILES C=C(C)[C@H]1CCC(C)=C[C@@H]1O
- NAD(+) [NAD(1−)]: CHEBI:57540; formula C21H26N7O14P2, charge -1; SMILES NC(=O)c1ccc[n+]([C@@H]2O[C@H](COP(=O)([O-])OP(=O)([O-])OC[C@H]3O[C@@H](n4cnc5c(N)ncnc54)[C@H](O)[C@@H]3O)[C@@H](O)[C@H]2O)c1
Right side:
- (6R)-isopiperitenone [(−)-isopiperitenone]: CHEBI:15408; formula C10H14O, charge 0; SMILES C=C(C)[C@H]1CCC(C)=CC1=O
- NADH [NADH(2−)]: CHEBI:57945; formula C21H27N7O14P2, charge -2; SMILES NC(=O)C1=CN([C@@H]2O[C@H](COP(=O)([O-])OP(=O)([O-])OC[C@H]3O[C@@H](n4cnc5c(N)ncnc54)[C@H](O)[C@@H]3O)[C@@H](O)[C@H]2O)C=CC1
- H(+) [hydron]: CHEBI:15378; formula H, charge 1; SMILES [H+]
Reaction SMILES (left to right): C=C(C)[C@H]1CCC(C)=C[C@@H]1O.NC(=O)C1=CC=C[N+]([C@@H]2O[C@H](COP(=O)([O-])OP(=O)([O-])OC[C@H]3O[C@@H](N4C=NC5=C4N=CN=C5N)[C@H](O)[C@@H]3O)[C@@H](O)[C@H]2O)=C1>>[H][C@]1(C(=C)C)CCC(C)=CC1=O.NC(=O)C1=CN([C@@H]2O[C@H](COP(=O)([O-])OP(=O)([O-])OC[C@H]3O[C@@H](N4C=NC5=C4N=CN=C5N)[C@H](O)[C@@H]3O)[C@@H](O)[C@H]2O)C=CC1.[H+]
Status: approved, chemically balanced.
Gene Ontology function: GO:0018458 isopiperitenol dehydrogenase activity
Cross-references: MetaCyc ISOPIPERITENOL-DEHYDROGENASE-RXN; KEGG R03261

Enzymes curated in Swiss-Prot (1 proteins, 1 organisms):
- Mentha piperita (Peppermint) (Mentha aquatica x Mentha spicata): (-)-isopiperitenol/(-)-carveol dehydrogenase, mitochondrial (Q5C9I9; experimental; PMID:15734920)

Literature: PMID:3885858, PMID:15734920
